Text mining of the figure suggests these Homo sapiens genes: BMAL1, CLOCK, MICE, NAMPT, SIRT1
Text mining of the figure suggests these Mus musculus genes: Bmal1, Clock, Nampt, Tag, Sirt1

Caption: (A) HFD blunts CLOCK:BMAL1 chromatin recruitment to the promoter region of Nampt, dampening transcriptional oscillation and as a consequence the oscillation of SIRT1 activity. (B) HFD treatment induces dysbiosis. When chow‐diet fed mice receive fecal transplantation from HFD‐treated mice, the PPARγ pathway is activated in their liver in a ZT‐dependent manner, resulting in transcriptional reprogramming. (C) HFD leads to a remarkable and synchronous circadian oscillation of the anabolic transcriptional factors SREBP‐1c and PPARγ in the liver, leading to rhythmic de novo lipogenesis. SREBP‐1c elevates the levels of the PPARα ligand sn‐glycero‐3‐phosphocholine (GPC) (16:0/18:1). Rhythmic GPC (16:0/18:1) level induce circadian hepatic fatty acid oxidation. (D) HFD increases GR binding near promoters and enhances GR‐STAT5 co‐occupancy in target genes related to glucose, amino acid, and lipid metabolism. BMAL1, brain and muscle ARNT‐like 1; CBP, histone acetyltransferase CREB‐binding protein; CLOCK, circadian locomotor output cycles protein caput; Nampt, nicotinamide phosphoribosyltransferase; GR, glucocorticoid receptor; PPARα, peroxisome proliferator‐activated receptor‐alpha; PPARγ, peroxisome proliferator‐activated receptor‐gamma; SREBP‐1c, sterol‐regulatory element‐binding protein‐1c; STAT5, signal transducer and activator of transcription 5.
Paper: Nutrition, metabolism, and epigenetics: pathways of circadian reprogramming. Tomoki Sato, et al. EMBO Rep. 2022 May;23(5):e52412. PMC9066069, F3
Pathway figure: High‐fat diet (HFD)‐induced reprogramming of the hepatic clock and metabolic homeostasis
